EC 2.1.1.143: 24-methylenesterol C-methyltransferase (BRENDA)
Reaction: S-adenosyl-L-methionine + 24-methylenelophenol = S-adenosyl-L-homocysteine + (Z)-24-ethylidenelophenol
Class: Transferases > Transferring one-carbon groups > Methyltransferases
Synonyms: (S)-adenosyl-L-methionine-DELTA24-sterol methyltransferase, (S)-adenosyl-L-methionine:DELTA24(25)-sterol methyltransferase, 24-methylenelophenol C-241-methyltransferase, 24-sterol methyltransferase, C-24 SMT, C24-SMT2, DELTA24(25)-sterol methyltransferase, DELTA24-methyltransferase, DELTA24-sterol methyltransferase, methyltransferase, DELTA24-sterol, S-adenosylmethionine:DELTA24-sterol methyltransferase, SAM-DELTA24 sterol transmethylase, SMT2, sterol 24C-methyltransferase, sterol methyl transferase 2, sterol methyltransferase, sterol methyltransferase 2, zymosterol-24-methyltransferase
KEGG pathways: Biosynthesis of secondary metabolites; Steroid biosynthesis
MetaCyc pathways: 24-epi-campesterol, fucosterol, and clionasterol biosynthesis (diatoms); ergosterol biosynthesis I; phytosterol biosynthesis (plants)

Protein:
- Arabidopsis thaliana, Nicotiana tabacum, Oryza sativa, Glycine max, Leishmania amazonensis, Leishmania amazonensis MHOM/BR/75/Josefa, Triticum aestivum [Bouvier-Nave 1997, Bouvier-Nave 1998, Schaeffer 2001, Nes 2006, Carland 2010, Medina 2012, Renkova 2019]
- ecotype Columbia; Arabidopsis thaliana [Carland 2002]
- CHLRE_12g500500v5 (A8IJ34); Chlamydomonas reinhardtii [Haubrich 2015]
- SMT2-1 (B0FDL7); Gossypium hirsutum [Niu 2019]
- SMT2-1 (D2D5G3), SMT2-2 (D2D5G4) (SMT2-1 (D2D5G3): SMT2-1; SMT2-2 (D2D5G4): SMT2-2); Glycine max [Neelakandan 2010]
- SMT2-1 (D2D5G3), SMT2-2 (D2D5G4) (SMT2-1 (D2D5G3): isoform SMT2-1; SMT2-2 (D2D5G4): isoform SMT2-2); Glycine max [Neelakandan 2009]

Natural substrates and products:
- S-adenosyl-L-methionine + 24-methylene-cholesta-5,7-dien-3beta-ol -> S-adenosyl-L-homocysteine + cholesta-8,24-dien-3beta-ol; Leishmania amazonensis, Leishmania amazonensis MHOM/BR/75/Josefa [Medina 2012]
- S-adenosyl-L-methionine + 24-methylenelophenol -> S-adenosyl-L-homocysteine + (Z)-24-ethylidenelophenol; Arabidopsis thaliana [Carland 2010]
- S-adenosyl-L-methionine + 24-methylenelophenol -> S-adenosyl-L-homocysteine + 24-ethylidenelophenol (second methylation step of plant sterol biosynthesis); Nicotiana tabacum, Arabidopsis thaliana [Bouvier-Nave 1997, Bouvier-Nave 1998, Schaeffer 2001]

Substrates and products:
- enzyme catalyzes both the reactions of EC 2.1.1.142, cycloartenol 24-C-methyltransferase and EC 2.1.1.143, 24-methylenesterol C-methyltransferase. SMT1 catalyzes a sterol methylation pathway by the algal Delta25(27)-olefin route, where methylation proceeds by a conserved SN2 reaction and deprotonation proceeds from the pro-Z methyl group on lanosterol corresponding to C27; Chlamydomonas reinhardtii [Haubrich 2015]
- S-adenosyl-L-methionine + 24(28)-methylene cycloartenol -> S-adenosyl-L-homocysteine + 24(28)-ethylidene cycloartenol; Chlamydomonas reinhardtii [Haubrich 2015]
- S-adenosyl-L-methionine + 24(28)-methylene lophenol -> S-adenosyl-L-homocysteine + 24(28)-ethylidene lophenol; Chlamydomonas reinhardtii [Haubrich 2015]
- S-adenosyl-L-methionine + 24(28)-methylene lophenol -> S-adenosyl-L-homocysteine + 24(28)-ethylidene lophenol (best substrate); Glycine max [Neelakandan 2009]
- S-adenosyl-L-methionine + 24-methylenelophenol -> S-adenosyl-L-homocysteine + (Z)-24-ethylidenelophenol; Glycine max [Nes 2006]
- S-adenosyl-L-methionine + 24-methylenelophenol -> S-adenosyl-L-homocysteine + 24-ethylidenelophenol; Arabidopsis thaliana [Bouvier-Nave 1997]
- S-adenosyl-L-methionine + 4alpha-methyl zymosterol -> S-adenosyl-L-homocysteine + ? (60% of the effectiveness of 24(28)-methylene lophenol); Glycine max [Neelakandan 2009]
- S-adenosyl-L-methionine + cycloartenol -> S-adenosyl-L-homocysteine + 24-methylenecycloartanol; Nicotiana tabacum, Glycine max [Bouvier-Nave 1997, Bouvier-Nave 1998, Neelakandan 2009]
- S-adenosyl-L-methionine + cycloartenol -> S-adenosyl-L-homocysteine + 24-methylenecycloartanol (6% of the activity with 24-methylenelophenol); Arabidopsis thaliana [Bouvier-Nave 1997]
- S-adenosyl-L-methionine + cycloartenol -> S-adenosyl-L-homocysteine + cyclolaudenol + 24(28)-methylene cycloartanol (reaction of EC 2.1.1.142); Chlamydomonas reinhardtii [Haubrich 2015]
- S-adenosyl-L-methionine + ergosta-7,24(28)-dienol -> S-adenosyl-L-homocysteine + ? (equally effective as 24(28)-methylene lophenol); Glycine max [Neelakandan 2009]
- S-adenosyl-L-methionine + fecosterol -> S-adenosyl-L-homocysteine + ? (equally effective as 24(28)-methylene lophenol); Glycine max [Neelakandan 2009]
- S-adenosyl-L-methionine + lanosterol -> S-adenosyl-L-homocysteine + 24beta-methyl lanosta-8,25(27)-enol + 24(28)-methylene lanosterol (reaction of EC 2.1.1.142); Chlamydomonas reinhardtii [Haubrich 2015]
- S-adenosyl-L-methionine + lanosterol -> S-adenosyl-L-homocysteine + ? (12.4% of the activity with 24-methylenelophenol); Arabidopsis thaliana [Bouvier-Nave 1997]
- S-adenosyl-L-methionine + obtusifoliol -> S-adenosyl-L-homocysteine + ?; Chlamydomonas reinhardtii [Haubrich 2015]
- S-adenosyl-L-methionine + obtusifoliol -> S-adenosyl-L-homocysteine + ? (11.9% of the activity with 24-methylenelophenol); Arabidopsis thaliana [Bouvier-Nave 1997]
- S-adenosyl-L-methionine + zymosterol -> S-adenosyl-L-homocysteine + ? (70% of the effectiveness of 24(28)-methylene lophenol); Glycine max [Neelakandan 2009]
- S-adenosyl-L-methionine + zymosterol -> S-adenosyl-L-homocysteine + fecosterol; Chlamydomonas reinhardtii [Haubrich 2015]
- S-adenosyl-L-methionine + zymosterol -> S-adenosyl-L-homocysteine + fecosterol + episterol + stigmasta-8,24-dienol + DELTA7-avenasterol (5.2% of the activity with 24-methylenelophenol); Arabidopsis thaliana [Bouvier-Nave 1997]

Inhibitors (-):
- 24(28)-methylene cycloartanol; Glycine max [Neelakandan 2009]
- 25-Azacycloartenol; Glycine max [Neelakandan 2009]
- sitosterol; Glycine max [Neelakandan 2009]
- tomatidine; Leishmania amazonensis [Medina 2012]

Ki:
- 0.00001 mM for 25-Azacycloartenol (substrate cycloartenol, pH 7.5, 35°C); Glycine max [Neelakandan 2009]
- 0.00002 mM for 25-Azacycloartenol (substrate 24(28)-methylene lophenol, pH 7.5, 35°C); Glycine max [Neelakandan 2009]
- 0.00002 mM for 25-Azacycloartenol (substrate cycloartenol, pH 7.5, 35°C); Glycine max [Neelakandan 2009]
- 0.077 mM for 24(28)-methylene cycloartanol (substrate cycloartenol, pH 7.5, 35°C); Glycine max [Neelakandan 2009]
- 0.1 mM for sitosterol (substrate cycloartenol, pH 7.5, 35°C); Glycine max [Neelakandan 2009]
- 0.116 mM for 24(28)-methylene cycloartanol (substrate 24(28)-methylene lophenol, pH 7.5, 35°C); Glycine max [Neelakandan 2009]
- 0.154 mM for sitosterol (substrate 24(28)-methylene lophenol, pH 7.5, 35°C); Glycine max [Neelakandan 2009]
- 0.2 mM for sitosterol (substrate cycloartenol, pH 7.5, 35°C); Glycine max [Neelakandan 2009]
- 0.25 mM for 24(28)-methylene cycloartanol (substrate cycloartenol, pH 7.5, 35°C); Glycine max [Neelakandan 2009]
- 0.297 mM for sitosterol (substrate 24(28)-methylene lophenol, pH 7.5, 35°C); Glycine max [Neelakandan 2009]

KM:
- 0.0049 mM for 24-methylenelophenol; Arabidopsis thaliana [Bouvier-Nave 1997]
- 0.0052 mM for Zymosterol; Arabidopsis thaliana [Bouvier-Nave 1997]
- 0.0114 mM for Cycloartenol; Arabidopsis thaliana [Bouvier-Nave 1997]
- 0.0119 mM for obtusifoliol; Arabidopsis thaliana [Bouvier-Nave 1997]
- 0.012 mM for 24-methylene lophenol; Nicotiana tabacum [Bouvier-Nave 1998]
- 0.0124 mM for lanosterol; Arabidopsis thaliana [Bouvier-Nave 1997]
- 0.018 mM for 24(28)-methylene cycloartenol (pH 7.5, 30°C); Chlamydomonas reinhardtii [Haubrich 2015]
- 0.02 mM for obtusifoliol (pH 7.5, 30°C); Chlamydomonas reinhardtii [Haubrich 2015]
- 0.022 mM for 24(28)-methylene lophenol (pH 7.5, 30°C); Chlamydomonas reinhardtii [Haubrich 2015]
- 0.024 mM for Cycloartenol (pH 7.5, 35°C); Glycine max [Neelakandan 2009]
- 0.024 mM for lanosterol (pH 7.5, 30°C); Chlamydomonas reinhardtii [Haubrich 2015]
- 0.025 mM for Cycloartenol (pH 7.5, 30°C); Chlamydomonas reinhardtii [Haubrich 2015]
- 0.028 mM for 24(28)-methylene lophenol (pH 7.5, 35°C); Glycine max [Neelakandan 2009]
- 0.03 mM for 24(28)-methylene lophenol (pH 7.5, 35°C); Glycine max [Neelakandan 2009]
- 0.035 mM for Cycloartenol (pH 7.5, 35°C); Glycine max [Neelakandan 2009]
- 0.042 mM for Cycloartenol; Nicotiana tabacum [Bouvier-Nave 1998]
- 0.05 mM for 24-methylenelophenol (wild-type enzyme and mutant enzyme Y83F); Glycine max [Nes 2006]

kcat:
- 0.001 s-1 for 24-methylenelophenol (wild-type enzyme); Glycine max [Nes 2006]
- 0.005 s-1 for 24-methylenelophenol (mutant enzyme Y83F); Glycine max [Nes 2006]
- 0.013 s-1 for 24(28)-methylene lophenol (pH 7.5, 35°C); Glycine max [Neelakandan 2009]
- 0.022 s-1 for 24(28)-methylene lophenol (pH 7.5, 35°C); Glycine max [Neelakandan 2009]

Function:
- evolution (SMT2 and SMT3 genes are highly homologous and encode highly similar sterol 24-carbon methyltransferases); Arabidopsis thaliana [Carland 2010]
- malfunction (deficiency of SMT2 in the cvp1 mutant results in moderate developmental defects, including aberrant cotyledon vein patterning, serrated floral organs, and reduced stature, but plants are viable, suggesting that SMT3 activity can substitute for the loss of SMT2, overview. Mutation in both SMT2 and SMT3 causes extreme alteration in sterol composition, sterol profiles of smt mutants, overview. Mutants deficient in both SMT1 and SMT2 are embryo lethal. Phenotypes, detailed overview); Arabidopsis thaliana [Carland 2010]
- metabolism (SMT2 and SMT3 are involved in the phytosterol biosynthetic pathway, overview); Arabidopsis thaliana [Carland 2010]
- metabolism (SMT2 is a rate-limiting enzyme in channeling the carbon flux downstream towards C-24 alkyl sterol synthesis); Glycine max [Neelakandan 2010]
- physiological function (SMT isoform expression determines specific C24-methyl to C24-ethyl ratios to flowering whereas with seed development there is a disconnection such that the SMT transcript levels decrease against an increase in sterol content. Generally SMT2-2 is expressed more than SMT2-1 or SMT1); Glycine max [Neelakandan 2009]
- physiological function (SMT-1 and SMT-2 play a role in regulation of 24-alkyl sterol-controlled plant physiology. The reaction catalyzed by the SMT2 enzyme diverts carbon flux towards the C-24 ethyl sterols, which represents the final segment of phytosterol biosynthesis. SMT-2 plays a role in seed sterol accumulation); Glycine max [Neelakandan 2010]
- physiological function (SMT2-1 overexpression leads to changes of phytosterol content and the ratio of campesterol to sitosterol in fiber cell. At the rapid elongation stage of fiber cell, total phytosterol and sitosterol contents are increased while campesterol content is decreased in transgenic fibers. The ratio of campesterol to sitosterol declines strikingly. The transgenic fibers are shorter and thicker than control fibers. Exogenous application of sitosterol or campesterol inhibits control fiber cell elongation in cotton ovule culture system in vitro. Campesterol treatment partially rescues fiber elongation in overexpressing plants); Gossypium hirsutum [Niu 2019]
- physiological function (bread wheat genome (AABBDD) contains at least three homoeologous genes encoding C24-sterol methyltransferase 1 named as SMT1-5A, TaSMT1-4B and SMT1-4D, respectively.. TaSMT1-5A is constitutively expressed in the roots and leaves, while TaSMT1-4D gene is highly stress-responsive); Triticum aestivum [Renkova 2019]
- physiological function (gene SMT2 encodes a C-24 SMT, that catalyzes the reaction that distinguishes the synthesis of structural sterols from signaling brassinosteroid derivatives and is highly regulated. Distinct developmental roles of SMT2 and SMT3, SMT3, which also encodes a C-24 SMT, overview); Arabidopsis thaliana [Carland 2010]

Expression:
- environmental cues, including dehydration, cold, and abscisic acid induce differential changes in transcript levels of the SMT2 during soybean seedling growth; Glycine max [Neelakandan 2010]
- the expression of the SMT1-5A gene in roots and leaves at 4°C remains practically unchanged. Cold increases the expression of the SMT1-4D gene in both the roots and leaves; Triticum aestivum [Renkova 2019]

Source tissue:
- leaf; Glycine max [Neelakandan 2009]
- leaf (expression of gene SMT1-5A is high in root); Triticum aestivum [Renkova 2019]
- promastigote; Leishmania amazonensis [Medina 2012]
- root (expression of gene SMT1-4D is high in root); Triticum aestivum [Renkova 2019]
- seedling; Glycine max [Neelakandan 2010]

Variants:
- generation of transgenic Arabidopsis thaliana plants expressing gene SMT-2 from Glycine max under control of the CaMV S35 promoter, functional complementation of SMT deficient cvp1 mutant Arabidopsis plants. Role of SMT2 in Arabidopsis seed sterol accumulation, changes in the total sterol content in transgenic seeds, phenotypes, overview; Glycine max [Neelakandan 2010]
- Y83F (Km-value for 24-methylenelophenol is identical to wild-type value, turnover number is 5fold higher than wild-type value); Glycine max [Nes 2006]
- Y83L (inactive mutant enzyme); Glycine max [Nes 2006]

Subunits:
- x * 40300, calculated; Glycine max [Neelakandan 2009]
- tetramer (4 * 40400, calculated, 4 * 40000, SDS-PAGE); Glycine max [Neelakandan 2009]

Molecular weight:
- 160000 Da (gel filtration); Glycine max [Neelakandan 2009]
- 40000 Da (4 * 40400, calculated, 4 * 40000, SDS-PAGE); Glycine max [Neelakandan 2009]
- 40300 Da (x * 40300, calculated); Glycine max [Neelakandan 2009]
- 40400 Da (4 * 40400, calculated, 4 * 40000, SDS-PAGE); Glycine max [Neelakandan 2009]

pH optimum:
- 6.2-7.7; Glycine max [Nes 2006]
- 7-8; Chlamydomonas reinhardtii [Haubrich 2015]

Temperature optimum:
- 30-35 °C; Chlamydomonas reinhardtii [Haubrich 2015]

pI:
- 6.3 (calculated); Glycine max [Neelakandan 2009]

Cloning:
- expression in Escherichia coli; Glycine max, Chlamydomonas reinhardtii [Neelakandan 2009, Haubrich 2015]
- expression in Nicotiana tabacum; Arabidopsis thaliana [Schaeffer 2001]
- expression in yeast null mutant erg6; Nicotiana tabacum [Bouvier-Nave 1998]
- genes SMT2-1 and SMT2-2, generation of a beta-conglycinin-AtHMGR1:glycinin-GmSMT1 construct and a glycinin-GmSMT1-pZY101-Asc construct, and of a a three gene casette vector beta-conglycinin-AtHMGR1:glycinin-GmSMT1:beta-phaseolin-GmSMT2-2, overview. cis-Acting elements occur in SMT2 upstream sequences, motifs responsible for basal and regulated expression, overview. Expression of SMT2 in Arabidopsis thaliana ecotype Columbia plants, expression of genes SMT2-1 and SMT2-2 complements the SMT deficient cvp1 mutant Arabidopsis plants. The transgenic plants harboring the SMT2-1 promoter show enzyme-GUS expression predominantly in the cotyledons and the base of the hypocotyls in seedlings, and the tips of young leaves. Transgenic plants with the SMT2-2 promoter had a similar expression pattern, but with strong enzyme-Gus expression throughout the leaves and stem, specifically in the vascular tissue, in both etiolated and light-grown plants; Glycine max [Neelakandan 2010]

Application:
- biotechnology (SMT2-1 overexpression leads to changes of phytosterol content and the ratio of campesterol to sitosterol in fiber cell. At the rapid elongation stage of fiber cell, total phytosterol and sitosterol contents are increased while campesterol content is decreased in transgenic fibers. The ratio of campesterol to sitosterol declines strikingly. The transgenic fibers are shorter and thicker than control fibers. Exogenous application of sitosterol or campesterol inhibits control fiber cell elongation in cotton ovule culture system in vitro. Campesterol treatment partially rescues fiber elongation in overexpressing plants); Gossypium hirsutum [Niu 2019]

Names used:
- 24-sterol methyltransferase; Leishmania amazonensis [Medina 2012]
- C-24 SMT; Arabidopsis thaliana [Carland 2010]
- C24-SMT2; Arabidopsis thaliana [Carland 2002]
- SMT1; Chlamydomonas reinhardtii [Haubrich 2015]
- SMT2; Arabidopsis thaliana, Glycine max [Carland 2002, Neelakandan 2010, Carland 2010]
- SMT2-1; Gossypium hirsutum [Niu 2019]
- sterol 24C-methyltransferase; Glycine max [Neelakandan 2009]
- sterol methyl transferase 2; Glycine max [Neelakandan 2010]
- sterol methyltransferase; Arabidopsis thaliana [Carland 2010]
- sterol methyltransferase 2; Arabidopsis thaliana [Carland 2002]

References:
[Bouvier-Nave 1997] Bouvier-Nave, P.; Husselstein, T.; Desprez, T.; Benveniste, P. Identification of cDNAs encoding sterol methyl-transferases involved in the second methylation step of plant sterol biosynthesis (1997), Eur. J. Biochem., 246, 518-529.
[Bouvier-Nave 1998] Bouvier-Nave, P.; Husselstein, T.; Benveniste, P. Two families of sterol methyltransferases are involved in the first and the second methylation steps of plant sterol biosynthesis (1998), Eur. J. Biochem., 256, 88-96.
[Schaeffer 2001] Schaeffer, A.; Bronner, R.; Benveniste, P.; Schaller, H. The ratio of campesterol to sitosterol that modulates growth in Arabidopsis is controlled by sterol methyltransferase 2;1 (2001), Plant J., 25, 605-615.
[Carland 2002] Carland, F.M.; Fujioka, S.; Takatsuto, S.; Yoshida, S.; Nelson, T. The identification of CVP1 reveals a role for sterols in vascular patterning (2002), Plant Cell, 14, 2045-2058.
[Nes 2006] Nes, W.D.; Sinha, A.; Jayasimha, P.; Zhou, W.; Song, Z.; Dennis, A.L. Probing the sterol binding site of soybean sterol methyltransferase by site-directed mutagenesis: functional analysis of conserved aromatic amino acids in Region 1 (2006), Arch. Biochem. Biophys., 448, 23-30.
[Neelakandan 2009] Neelakandan, A.K.; Song, Z.; Wang, J.; Richards, M.H.; Wu, X.; Valliyodan, B.; Nguyen, H.T.; Nes, W.D. Cloning, functional expression and phylogenetic analysis of plant sterol 24C-methyltransferases involved in sitosterol biosynthesis (2009), Phytochemistry, 70, 1982-1998.
[Neelakandan 2010] Neelakandan, A.K.; Nguyen, H.T.; Kumar, R.; Tran, L.S.; Guttikonda, S.K.; Quach, T.N.; Aldrich, D.L.; Nes, W.D.; Nguyen, H.T. Molecular characterization and functional analysis of Glycine max sterol methyl transferase 2 genes involved in plant membrane sterol biosynthesis (2010), Plant Mol. Biol., 74, 503-518.
[Carland 2010] Carland, F.; Fujioka, S.; Nelson, T. The sterol methyltransferases SMT1, SMT2, and SMT3 influence Arabidopsis development through nonbrassinosteroid products (2010), Plant Physiol., 153, 741-756.
[Medina 2012] Medina, J.M.; Rodrigues, J.C.; De Souza, W.; Atella, G.C.; Barrabin, H. Tomatidine promotes the inhibition of 24-alkylated sterol biosynthesis and mitochondrial dysfunction in Leishmania amazonensis promastigotes (2012), Parasitology, 139, 1253-1265.
[Renkova 2019] Renkova, A.; Valitova, J.; Schaller, H.; Minibayeva, F. The homoeologous genes encoding C24-sterol methyltransferase 1 in Triticum aestivum Structural characteristics and effects of cold stress (2019), Biol. Plant., 63, 59-69 .
[Niu 2019] Niu, Q.; Tan, K.; Zang, Z.; Xiao, Z.; Chen, K.; Hu, M.; Luo, M. Modification of phytosterol composition influences cotton fiber cell elongation and secondary cell wall deposition (2019), BMC Plant Biol., 19, 208 .
[Haubrich 2015] Haubrich, B.; Collins, E.; Howard, A.; Wang, Q.; Snell, W.; Miller, M.; Thomas, C.; Pleasant, S.; Nes, W. Characterization, mutagenesis and mechanistic analysis of an ancient algal sterol C24-methyltransferase Implications for understanding sterol evolution in the green lineage (2015), Phytochemistry, 113, 64-72 .